SynGO synapse annotation of Erbb4
GO-CAM causal activity model. Organism: Mus musculus.
Rationale: Fig.1: "j, Immunogold labelling (arrows) localizes ErbB4 to inhibitory boutons (ib) contacting the AIS of pyramidal neurons, and postsynaptic to excitatory boutons (eb) contacting the dendrites of interneurons (id) in hippocampus." 1/11/2017 Pim - Localization to plasma membrane is clear from the EM pictures - Based on the known transmembrane topology of the protein, the "integral component of ... membrane" term was chosen.. Experimental description: The generation of mice used in this study has been previously described. Note: no information on species origin of constructs

Annotated activities:
1. activity of Erbb4 [PMID 20393464]
   occurs in: postsynaptic density membrane (part of glutamatergic synapse (part of hippocampal formation)) [PMID 20393464]

Gene products: Erbb4